Protein interaction networks provide insight into fetal origins of chronic obstructive pulmonary disease
Protein interaction networks provide insight into fetal origins of chronic obstructive pulmonary disease. Annika Röhl, et al. Respir Res. 2022;23:69. PMC8944072, F3

a The subnetwork given by all interactors. Using the subnetwork given by the three modules (Fig. e) we only kept the genes of the modules which are connected to another module. Pink genes are members of the fetal lung methylation module, yellow genes are members of the COPD methylation disease module and turquoise genes are members of the COPD expression disease module. The blue vs. red edges represent physical vs. functional interactions, whereas green edges represent both. b We show here all pathways which were significantly enriched for at least four of the sets of genes listed in the first column. The pathways are in the first row. The adj. p-value is given if the pathways were significantly enriched (adj. p-value < 0.05) using the set of genes and the KEGG data base. Module A to Module B: The set of intermediate genes from module A connecting to module B were used for the enrichment. c AGE-RAGE Pathway: The AGE-RAGE pathway was enriched for interacting genes between the COPD expression disease module and the fetal lung methylation module, as well as for both sets of interactors within the fetal lung methylation module and the interactors between the COPD expression and COPD methylation module. The pink squared genes are the interactors which locate in the fetal lung methylation module and the turquoise genes locate in the COPD expression disease module. Note that VEGFA is downstream in the AGE-RAGE pathway and upstream for the Focal Adhesion (red arrow) and is identified in the COPD expression disease module. Focal Adhesion Pathway: The Focal Adhesion Pathway is enriched for interacting genes between both of the COPD disease modules and the fetal lung methylation module as well as for the interactors between the COPD expression and COPD methylation module. The yellow squared genes are from the COPD methylation disease module, the turquoise genes are in the COPD expression disease module, and the pink squared genes are the interactors which locate in the fetal lung methylation module. Note that VEGFA links the AGE-RAGE pathway and the Focal Adhesion and is located in the COPD expression disease module

Candidate Homo sapiens genes, from OCR of the figure and alias matching: SET, COPD, MX1, TRO, EGFR, CDC42, PARVA
